Pathway figure: Insights on the mechanisms of action of ozone in the medical therapy against COVID-19
Paper: Insights on the mechanisms of action of ozone in the medical therapy against COVID-19. Salvatore Chirumbolo, et al. Int Immunopharmacol. 2021 Jul;96:107777-107777. PMC8112288, F1
Text mining of the figure suggests these Homo sapiens genes: MAF, KEAP1, ARNT, CAT

Caption: Cartoon showing the major pathways targeted by O3 and its ROS and RES mediators on COVID-19. 1) O3 can even enter the cell via aryl-hydrocarbon receptors (AHR) and may form ROS or RES, both able to activate the Nrf2/Keap1/ARE system, inducing an anti-oxidant response. As the activation of Nrf2 blocks the NF-κB signaling, Nrf2 activation inhibits the inflammatory signal (anti-inflammatory action). 2) The anti-oxidant response is enhanced by blocking the Keap-1 mediated degradation of Nrf2; 3) The activation of Nrf2 releases HO-1, which exerts an anti-thrombotic action and moreover inhibits p65 expression and translocation into the nucleus, so suppressing the NF-κB pathway (anti-inflammatory action); 4) the HO-1 mediated anti-thrombotic action promotes the reduction of organ damage in I/R injury models, which are protected by the HO-1 stabilized HIF-1α,. Nitric oxide (NO), elicited by the anti-thrombotic action, increases the production of HO-1, so emphasizing the beneficial effect of HO-1 on vascular endothelia, dampening thrombotic mechanisms and promoting cardiovascular protection. 5) Hypoxia induces the activation of the HIF-1α pathway, which up-regulating the expression of ACE-1 receptors and subsequently down-regulating ACE2R, inhibits SARS-CoV2 spreading in the organism. HIF-1α enhances the production of HO-1. Green circles (+) = activation, red circles (-) = inhibition. Ozone is indicated by the picture with 3 full circles.
